MNXR109214: R04914

Reaction: 6-Hydroxykynurenic acid + H2O = 4-(2-Amino-5-hydroxyphenyl)-2,4-dioxobutanoate
Mass and charge balanced.

The same reaction in each source database:
- KEGG R04914: 4-(2-Amino-5-hydroxyphenyl)-2,4-dioxobutanoate <=> 6-Hydroxykynurenate + H2O
- ModelSEED rxn03363 (R04914): 4-(2-Amino-5-hydroxyphenyl)-2,4-dioxobutanoate = H2O + 6-Hydroxykynurenate
